Source: MetaCyc pathway diagram

Processes:
1. O2 + (2R,3S,4S)-leucodelphinidin + 2-oxoglutarate => H+ + succinate + delphinidin + 2 H2O + CO2
   catalysed by: Ans
2. UDP-α-D-glucose + delphinidin => UDP + delphinidin-3-O-β-D-glucoside + H+
   catalysed by: anthocyanidin 3-O-glucosyltransferase

This is the pathway anthocyanin biosynthesis (delphinidin 3-O-glucoside)

Identifier: PWY-5153
